Regulon: Rex regulon
Organism: Lactobacillus rhamnosus GG
Source: RegPrecise 3
Regulator type: Transcription factor
Regulation mode: repressor
Size: 3 genes in 3 operons
Method: comparative genomics reconstruction; positions are relative to the first gene's start codon
Biological process: Energy metabolism
Effector: NADH
Regulator family: Rex
Regulator locus tag: LGG_01260, LGG_02247
Regulog: Rex - Lactobacillaceae

Regulated operons:
Operon rex2
  Site: ATGTGAAAATGGTAACAA at -39 (score 4.8)
  rex2 (LGG_01260): Redox-sensitive transcriptional regulator Rex paralog
Operon noxE
  Site: TTGTGAAATTTTTATCAA at -41 (score 5.3)
  noxE (LGG_00325): NADH oxidase (EC 1.6.99.3)
Operon adhE
  Sites: TCGTGAAAAAGTTCACTA at -105 (score 5.2); TTGTTTACAAAATCACAA at -84 (score 4.7); TTGTGAAATGGTTAACAA at -48 (score 5.4)
  adhE (LGG_00757): Alcohol dehydrogenase (EC 1.1.1.1), Fe-dependent; Acetaldehyde dehydrogenase (EC 1.2.1.10)
